RHEA:51044: indole-3-pyruvate imine dimer = protodeoxyviolaceinate + NH4(+) + CO2

Participants:
- indole-3-pyruvate imine dimer [2,5-diiminio-3,4-bis(indol-3-yl)hexanedioate]: CHEBI:133928; formula C22H18N4O4, charge 0; SMILES [NH2+]=C(C(=O)[O-])C(c1c[nH]c2ccccc12)C(C(=[NH2+])C(=O)[O-])c1c[nH]c2ccccc12
- protodeoxyviolaceinate: CHEBI:90907; formula C21H14N3O2, charge -1; SMILES O=C([O-])c1[nH]c(-c2c[nH]c3ccccc23)cc1-c1c[nH]c2ccccc12
- NH4(+) [ammonium]: CHEBI:28938; formula H4N, charge 1; SMILES [NH4+]
- CO2 [carbon dioxide]: CHEBI:16526; formula CO2, charge 0; SMILES O=C=O
Reaction SMILES (left to right): [NH2+]=C(C(=O)[O-])C(C1=CNC2=CC=CC=C21)C(C(=[NH2+])C(=O)[O-])C1=CNC2=C1C=CC=C2>>O=C([O-])C1=C(C2=CNC3=C2C=CC=C3)C=C(C2=CNC3=C2C=CC=C3)N1.[H][N+]([H])([H])[H].O=C=O
Status: preliminary, chemically balanced.
Comment: The compound indole-3-pyruvate imine dimer has not been definitely verified.

Literature: PMID:18171677, PMID:25837855, PMID:16313168, PMID:17176066
